CTAGE3P (Homo sapiens): relations recorded in Comparative Toxicogenomics Database

CTAGE3P is affected by benzo[a]pyrene [PMID 32234424]; cobalt dichloride [PMID 20105288].